# alpha-galactan degradation locus of Thermotoga maritima (PUL0122)

Experimentally studied polysaccharide utilization locus (dbCAN-PUL).
Substrate: alpha-galactan
Direction: degradation
Organism: Thermotoga maritima
Genome: NC_023151.1, 1598265-1608135
Loci: THEMA_RS08275-THEMA_RS08300
Evidence: enzyme activity assay
PMID: 9741105
CAZyme families: GH2,GH36,GH42
Paper: Properties of an alpha-galactosidase, and structure of its gene galA, within an alpha-and beta-galactoside utilization gene cluster of the hyperthermophilic bacterium Thermotoga maritima. 9741105, Syst Appl Microbiol. 1998 Mar;21(1):1-11. doi: 10.1016/s0723-2020(98)80002-7.

Thermotoga maritima represents one of the few hyperthermophilic bacteria currently known. The chromosomal alpha-galactosidase gene of T. maritima strain MSB8 has been cloned and its nucleotide sequence was determined. The gene, designated galA, has coding capacity for a 552 residue polypeptide with a calculated molecular mass of 63,653 Da. GalA was found to be flanked by other genes probably involved in galactoside breakdown and utilization. The previously sequenced beta-galactosidase gene, lacZ, is localized immediately upstream of galA while two open reading frames that putatively encode enzymes of galactose catabolism, i.e. galactose-1-phosphate uridylytransferase (galT) and galactokinase (galK), were found downstream of galA. The identified genes are extremely close together or even overlap and have the same orientation, so they could all be part of one galactoside utilization operon of T. maritima MSB8. GalA displayed low-level amino acid sequence similarity with alpha-galactoside of glycosyl hydrolase family 36. However, GalA is smaller than the other members of this enzyme family. The galA gene was expressed in Escherichia coli and the recombinant alpha-galactosidase was purified and characterized. The molecular mass of the recombinant enzyme was estimated at about 62 kDa by denaturting gel electrophoresis. Maximal hydrolysis of the chromogenic substrate p-nitrophenyl-alpha-D-galactopyranoside was measured at pH 5.0-5.5 and 90-95 degrees C (5 min assay). Divalent cations were not required for activity. The enzyme released galactose from raffinose, melibiose and the synthetic substrates p-nitrophenyl-and omicron-nitrophenyl-alpha-D-galactopyranoside. The T. maritima alpha-galactosidase thus was highly specific for the galactose moiety and the alpha-anomeric configuration of the glycosidic linkage. Its extreme thermal stability (t 1/2 = 6.5 h at 85 degrees C) makes this enzyme an interesting candidate for biotechnological applications.

Genes in order:

THEMA_RS08275, 1-1950 (+): CAZyme, GH42
THEMA_RS08280, 1965-2945 (+): transporter, TC 3.A.1.5.13
THEMA_RS08285, 2942-6205 (+): CAZyme, GH2
THEMA_RS08290, 6211-7869 (+): CAZyme, GH36
THEMA_RS08295 (galT), 7866-8822 (+): galactose-1-phosphate uridylyltransferase
THEMA_RS08300, 8819-9871 (+): galactokinase